Receptor: NRP2+PLXND1
Organism: Homo sapiens

Ligands in cell-cell communication lists:
SEMA3G (Semaphorin-3G): listed by ICELLNET v2; Semaphorin; PMID 27880905